A scenario is the conversion of a defined substrate into a defined product. Each reaction list is pooled over the scenarios named above it and their alternative paths, so a single conversion may use only some of its reactions.

Scenario: Glycine to Ammonia
  Glycine + H+ + Lipoylprotein <=> CO2 + S-Aminomethyldihydrolipoylprotein (EC 1.4.4.2)
  Tetrahydrofolate + S-Aminomethyldihydrolipoylprotein <=> NH3 + 5-10-Methylenetetrahydrofolate + Dihydrolipolprotein (EC 2.1.2.10)
  NAD + Dihydrolipolprotein <=> NADH + H+ + Lipoylprotein (EC 1.8.1.4)

These steps belong to the SEED subsystem Glycine cleavage system.